Automatic matches of the figure's words to Homo sapiens gene names (unchecked): GRK1, GRK4, GRK2, GRK7, PDE3A, PDE3B, PDE4A, PDE9A, PDE1B, PDE6B, PDE8B, PDE4C, PDE10A, GRK5, GRK3, PDE1C, PDE2A, PRKAR2A, PRKAR2B, PRKAR1B, PDE4B, PDE4D, PDE6A, PDE6C, PDE7A, PDE8A, PRKACA, GRK6, PDE11A, PDE1A, PRKACG, PRKAR1A, PDE7B, PRKACB

Caption: GPCR trafficking and compartmentalized signaling. The formation of GPCR-mediated signaling platforms provides a mechanism to sculpt specific cellular responses. (1) GPCRs at the plasma membrane form multiprotein complexes that participate in the regulation of a specific signaling pathway (pathway A). For example, AKAP interactions with GPCRs can scaffold the formation of complexes that regulate cAMP signaling by bringing in close proximity enzymes that degrade cAMP (PDEs) and kinases that are activated by this second messenger (PKA). (2) With prolonged agonist stimulation, GPCRs are phosphorylated by GRKs. The phosphorylated receptor has higher affinity for the cytosolic protein ARRB. (3) ARRBs are adaptors that promote clathrin-and dynamin-mediated endocytosis of GPCRs. (4) ARRBs scaffold the formation of multi-protein complexes that result in a second wave of intracellular signaling (pathway B). Genetically encoded biosensors have shown differences in the spatial and temporal profile of GPCR signaling from different subcellular locations (insets). AKAP, A-kinase anchor protein; GRK, G-protein receptor kinase; PDE, phosphodiesterase; PKA, protein kinase A.
Paper: G-Protein–Coupled Receptors Are Dynamic Regulators of Digestion and Targets for Digestive Diseases. Meritxell Canals, et al. Gastroenterology. 2019 May;156(6):1600-1616. PMC6508858, F5
Pathway figure: GPCR trafficking and compartmentalized signaling
